SBML model, repository matthiaskoenig/sbmlutils: tenStim3electr_v2.ode

XPP model
This model was converted from XPP ode format to SBML using sbmlutils-0.1.5a6.
#this is the stimulation protocol with three electrodes placed near 5th, 7th and 9th STN neurons #with a local (w1=0.3,w2=0) or non-local (w1=0.3,w2=0.1) spread of stimulation signals. #Used to generate Figures 6 and 8 in PLos One paper.
#stimulation parameters par w1=0.3, w2=0,Kn=60, gsyn=1.4, iapp=8, fr=0.01,t0=1000,Cn=0.04
# stn parameters p vl=-60.,vna=55.,vk=-80.,thetam=30,sm=15 p gl=2.25,gna=50.,gk=40.,tn=1.,th=0.05 p gahp=9.,gca=.5,vca=140.,k1=15.,eps=5e-05 p kca=22.5,thetas=39.,ss=2.,xp=1.,i=0.,ssca=8. p thetah=-39.,sh=3.1,thetan=-32.,sn=-8. p taun0=1.,taun1=100.,thn=80.,sigman=26. p tauh0=1.,tauh1=500,thh=57.,sigmah=3.,phi=5. p thetat=-63.,kt=-7.8,gt=.5,phir=2. p thetar=-67.,kr=2.,taur0=7.1,taur1=17.5,thr=-68,sigmar=2.2 p alpha=5,beta=1.,ab=-30.,vsyn=-100. p rth=.25,rsig=-.07,i1=0.,rho1=.5,a1=.9
# gp parameters p gnag=120.,gkg=30.,gahpg=30.,gtg=.5,gcag=.1,glg=.1 p vnag=55.,vkg=-80.,vcag=120.,vlg=-55. p thetasg=-57.,ksg=2.,thetas1g=-35.,ks1g=2. p thetarg=-70.,krg=-2.,taurg=30. p thetamg=-37.,sigmamg=10. p thetang=-50.,sigmang=14. p taun0g=.05,taun1g=.27,thng=-40.,sng=-12. p thetahg=-58.,sigmahg=-12. p tauh0g=.05,tauh1g=.27,thhg=-40.,shg=-12. p k1g=30.,kcag=3.,epsg=0.0055 p phig=1.,deltang=.3,deltahg=.1 p gsyngg=.0,vsyngg=-80. p gsyng=0.4,vsyng=0,alphag=2.,betag=.14,abg=-20 p ka=.33
# stn functions sinf(v)=1./(1.+exp(-(v+thetas)/ss)) sinfca(v)=1./(1.+exp(-(v+thetas)/ssca)) minf(v)=1./(1.+exp(-(v+thetam)/sm)) hinf(v)=1./(1.+exp((v-thetah)/sh)) ninf(v)=1./(1.+exp((v-thetan)/sn)) taun(v)=taun0+taun1/(1+exp((v+thn)/sigman)) tauh(v)=tauh0+tauh1/(1+exp((v+thh)/sigmah)) rinf(v)=1/(1+exp((v-thetar)/kr)) taur(v)=taur0+taur1/(1+exp((v+thr)/sigmar)) tinf(v)=1/(1+exp((v-thetat)/kt)) rnew(r)=1/(1+exp((r-rth)/rsig))-1/(1+exp(-rth/rsig))
# gp functions sinfg(vg)=1/(1+exp(-(vg-thetasg)/ksg)) sinf1g(vg)=1/(1+exp(-(vg-thetas1g)/ks1g)) rinfg(vg)=1/(1+exp(-(vg-thetarg)/krg)) minfg(vg)=1./(1.+exp(-(vg-thetamg)/sigmamg)) ninfg(vg)=1./(1.+exp(-(vg-thetang)/sigmang)) taung(vg)=taun0g+taun1g/(1+exp(-(vg-thng)/sng)) hinfg(vg)=1./(1.+exp(-(vg-thetahg)/sigmahg)) tauhg(vg)=tauh0g+tauh1g/(1+exp(-(vg-thhg)/shg)) hv(v)=1./(1.+exp(-v/.001))
# stn currents il(v)=gl*(v-vl) ina(v,h)=gna*(minf(v))^3*h*(v-vna) ik(v,n)=gk*n^4*(v-vk) iahp(v,ca)=gahp*(v-vk)*ca/(ca+k1) ica(v)=gca*((sinfca(v))^2)*(v-vca) it(v,r)=gt*(tinf(v)**3)*(rnew(r)^2)*(v-vca)
################################################################### circular structure ###################################################################
isyn1=gsyn*(sg10+sg1+sg2)*(v1-vsyn) isyn[2..9]=gsyn*(sg[j-1]+sg[j]+sg[j+1])*(v[j]-vsyn) isyn10=gsyn*(sg9+sg10+sg1)*(v10-vsyn)
###################################################################
# gp currents itg(vg,rg)=gtg*(sinfg(vg)^3)*rg*(vg-vcag) inag(vg,hg)=gnag*(minfg(vg)^3)*hg*(vg-vnag) ikg(vg,ng)=gkg*(ng^4)*(vg-vkg) iahpg(vg,cag)=gahpg*(vg-vkg)*cag/(cag+k1g) icag(vg)=gcag*((sinf1g(vg))^2)*(vg-vcag) ilg(vg)=glg*(vg-vlg)
########################################### isyng[1..10]=gsyng*s[j]*(vg[j]-vsyng)
###########################################
#stimulation current
C1=Cn*Heav(t-t0) tau=0.5/fr tau0=0.5/fr
Istim1=w2*Istim9 Istim2=0. Istim3=w2*Istim5 Istim4=w1*Istim5 Istim5=2.*Kn*(1./(1.+exp(-(C1*(delay(x1,tau0+tau)-delay(x1,tau0)))/14.))-0.5)+w2*Istim7 Istim6=w1*(Istim5+Istim7) Istim7=2.*Kn*(1./(1.+exp(-(C1*(delay(x2,tau0+tau)-delay(x2,tau0)))/14.))-0.5)+w2*(Istim5+Istim9) Istim8=w1*(Istim7+Istim9) istim9=2.*Kn*(1./(1.+exp(-(C1*(delay(x3,tau0+tau)-delay(x3,tau0)))/14.))-0.5)+w2*Istim7 Istim10=w1*Istim9
aux Stim5=Istim5 aux Stim7=Istim7 aux Stim9=Istim9
# LFP of the neuronal population,assumes recording with electrode at 5th STN neuron Lfp5=0.1*(-isyn5+Istim5-w1*(isyn6+isyn4)-w2*(isyn7+isyn3)) Lfp7=0.1*(-isyn7+Istim7-w1*(isyn6+isyn8)-w2*(isyn5+isyn9)) Lfp9=0.1*(-isyn9+Istim9-w1*(isyn10+isyn8)-w2*(isyn1+isyn7))
aux Muf5=Lfp5 aux Muf7=Lfp7 aux Muf9=Lfp9
# stn initial conditions i V1=-71.2,V2=-66.2,V3=-55.8,V4=-64.6,V5=-61.2,V6=-69.0,V7=-71.4,V8=-69.3,V9=-68.6,V10=-72.0 i H1=0.18,H2=0.35,H3=0.26,H4=0.28,H5=0.19,H6=0.31,H7=0.15,H8=0.23,H9=0.22,H10=0.34 i N1=0.33,N2=0.02,N3=0.1,N4=0.05,N5=0.26,N6=0.05,N7=0.44,N8=0.11,N9=0.11,N10=0.03 i R1=0.51,R2=0.57,R3=0.3,R4=0.63,R5=0.48,R6=0.54,R7=0.42,R8=0.62,R9=0.5,R10=0.61 i CA1=0.53,CA2=0.52,CA3=0.51,CA4=0.51,CA5=0.51,CA6=0.51,CA7=0.5,CA8=0.50,CA9=0.45,CA10=0.45 i S1=0.015,S2=0.,S3=0.,S4=0.,S5=0.003,S6=0.,S7=0.22,S8=0.,S9=0.,S10=0.
# gp initial conditions i VG1=-66.42,VG2=-59.05,VG3=32.92,VG4=-59.91,VG5=-62.2,VG6=-59.7,VG7=-77.47,VG8=-61.83,VG9=-42.9,VG10=-74.73 i NG1=0.24,NG2=0.34,NG3=0.46,NG4=0.33,NG5=0.28,NG6=0.33,NG7=0.62,NG8=0.29,NG9=0.38,NG10=0.34 i HG1=0.55,HG2=0.52,HG3=0.51,HG4=0.55,HG5=0.58,HG6=0.52,HG7=0.29,HG8=0.59,HG9=0.54,HG10=0.42 i RG1=0.22,RG2=0.1,RG3=0.16,RG4=0.12,RG5=0.19,RG6=0.12,RG7=0.15,RG8=0.18,RG9=0.16,RG10=0.13 i CAG1=0.43,CAG2=0.28,CAG3=0.35,CAG4=0.31,CAG5=0.39,CAG6=0.31,CAG7=0.40,CAG8=0.39,CAG9=0.34,CAG10=0.33 i SG1=0.48,SG2=0.02,SG3=0.33,SG4=0.04,SG5=0.37,SG6=0.04,SG7=0.67,SG8=0.13,SG9=0.29,SG10=0.54
#delay initial conditions i x1=0.,x2=0.,x3=0.
p Istn=10.,Igpe=0.
aux Mf5=0.001*delay(x1,tau0) aux Mf7=0.001*delay(x2,tau0) aux Mf9=0.001*delay(x3,tau0)
om=2.*pi*fr
# harmonic oscillators' equations
x1'=y1 y1'=-1.*om*y1-(om^2)*x1+Lfp5
x2'=y2 y2'=-1.*om*y2-(om^2)*x2+Lfp7
x3'=y3 y3'=-1.*om*y3-(om^2)*x3+Lfp9
# stn equations v[1..10]'=-(il(v[j])+ina(v[j],h[j])+ik(v[j],n[j])+iahp(v[j],ca[j])+ica(v[j])+it(v[j],r[j]))-isyn[j]+Istn+Istim[j] r[1..10]'=phir*(rinf(v[j])-r[j])/taur(v[j]) h[1..10]'=phi*( hinf(v[j])-h[j] )/tauh(v[j]) n[1..10]'=phi*( ninf(v[j])-n[j] )/taun(v[j]) ca[1..10]'=phi*eps*(-ica(v[j])-it(v[j],r[j]) - kca*ca[j]) s[1..10]'=alpha*(1-s[j])*sinf(v[j]+ab)-beta*s[j]
# gp equations vg[1..10]'= -(itg(vg[j],rg[j])+inag(vg[j],hg[j])+ikg(vg[j],ng[j])+iahpg(vg[j],cag[j])+icag(vg[j])+ilg(vg[j]))+iapp-isyng[j]+Igpe ng[1..10]'= deltang*(ninfg(vg[j])-ng[j])/taung(vg[j]) hg[1..10]'= deltahg*(hinfg(vg[j])-hg[j])/tauhg(vg[j]) rg[1..10]'= phig*(rinfg(vg[j])-rg[j])/taurg cag[1..10]'=epsg*(-icag(vg[j])-itg(vg[j],rg[j]) - kcag*cag[j]) sg[1..10]'=alphag*(1-sg[j])*sinfg(vg[j]+abg)-betag*sg[j]
@ dt=.05,total=6999,meth=qualrk,xp=t,yp=v1,xlo=0,xhi=7000,ylo=-80,yhi=20.,bound=500001,maxstor=500001,delay=100.
done
This file has been produced by sbmlutils.
Copyright © 2017 Matthias Koenig
Redistribution and use of any part of this model, with or without modification, are permitted provided that the following conditions are met:
Redistributions of this SBML file must retain the above copyright notice, this list of conditions and the following disclaimer.
Redistributions in a different form must reproduce the above copyright notice, this list of conditions and the following disclaimer in the documentation and/or other materials provided with the distribution.


Rules and equations
- d(x1)/dt = y1
- d(y1)/dt = (-1) * om * y1 - om^2 * x1 + lfp5
- d(x2)/dt = y2
- d(y2)/dt = (-1) * om * y2 - om^2 * x2 + lfp7
- d(x3)/dt = y3
- d(y3)/dt = (-1) * om * y3 - om^2 * x3 + lfp9
- isyn1 = gsyn * (sg10 + sg1 + sg2) * (v1 - vsyn)
- isyn10 = gsyn * (sg9 + sg10 + sg1) * (v10 - vsyn)
- c1 = cn * heav(t - t0)
- tau = 0.5 / fr
- tau0 = 0.5 / fr
- istim1 = w2 * istim9
- istim2 = 0
- istim3 = w2 * istim5
- istim4 = w1 * istim5
- istim5 = 2 * kn * (1 / (1 + exp((-c1 * (delay(x1, tau0 + tau) - delay(x1, tau0))) / 14)) - 0.5) + w2 * istim7
- istim6 = w1 * (istim5 + istim7)
- istim7 = 2 * kn * (1 / (1 + exp((-c1 * (delay(x2, tau0 + tau) - delay(x2, tau0))) / 14)) - 0.5) + w2 * (istim5 + istim9)
- istim8 = w1 * (istim7 + istim9)
- istim9 = 2 * kn * (1 / (1 + exp((-c1 * (delay(x3, tau0 + tau) - delay(x3, tau0))) / 14)) - 0.5) + w2 * istim7
- istim10 = w1 * istim9
- stim5 = istim5
- stim7 = istim7
- stim9 = istim9
- lfp5 = 0.1 * (-isyn5 + istim5 - w1 * (isyn6 + isyn4) - w2 * (isyn7 + isyn3))
- lfp7 = 0.1 * (-isyn7 + istim7 - w1 * (isyn6 + isyn8) - w2 * (isyn5 + isyn9))
- lfp9 = 0.1 * (-isyn9 + istim9 - w1 * (isyn10 + isyn8) - w2 * (isyn1 + isyn7))
- muf5 = lfp5
- muf7 = lfp7
- muf9 = lfp9
- mf5 = 0.001 * delay(x1, tau0)
- mf7 = 0.001 * delay(x2, tau0)
- mf9 = 0.001 * delay(x3, tau0)
- om = 2 * pi * fr
- t = time

Functions
- max(x, y) = {x if x > y; otherwise y}
- min(x, y) = {x if x < y; otherwise y}
- heav(x) = {0 if x < 0; 0.5 if x = 0; 1 if x > 0; otherwise 0}
- mod(x, y) = {x - y * ceiling(x / y) if x < 0 xor y < 0; otherwise x - y * floor(x / y)}
- sinf(v, ss, thetas) = 1 / (1 + exp((-(v + thetas)) / ss))
- sinfca(v, ssca, thetas) = 1 / (1 + exp((-(v + thetas)) / ssca))
- minf(v, sm, thetam) = 1 / (1 + exp((-(v + thetam)) / sm))
- hinf(v, sh, thetah) = 1 / (1 + exp((v - thetah) / sh))
- ninf(v, sn, thetan) = 1 / (1 + exp((v - thetan) / sn))
- taun(v, sigman, taun0, taun1, thn) = taun0 + taun1 / (1 + exp((v + thn) / sigman))
- tauh(v, sigmah, tauh0, tauh1, thh) = tauh0 + tauh1 / (1 + exp((v + thh) / sigmah))
- rinf(v, kr, thetar) = 1 / (1 + exp((v - thetar) / kr))
- taur(v, sigmar, taur0, taur1, thr) = taur0 + taur1 / (1 + exp((v + thr) / sigmar))
- tinf(v, kt, thetat) = 1 / (1 + exp((v - thetat) / kt))
- rnew(r, rsig, rth) = 1 / (1 + exp((r - rth) / rsig)) - 1 / (1 + exp((-rth) / rsig))
- sinfg(vg, ksg, thetasg) = 1 / (1 + exp((-(vg - thetasg)) / ksg))
- sinf1g(vg, ks1g, thetas1g) = 1 / (1 + exp((-(vg - thetas1g)) / ks1g))
- rinfg(vg, krg, thetarg) = 1 / (1 + exp((-(vg - thetarg)) / krg))
- minfg(vg, sigmamg, thetamg) = 1 / (1 + exp((-(vg - thetamg)) / sigmamg))
- ninfg(vg, sigmang, thetang) = 1 / (1 + exp((-(vg - thetang)) / sigmang))
- taung(vg, sng, taun0g, taun1g, thng) = taun0g + taun1g / (1 + exp((-(vg - thng)) / sng))
- hinfg(vg, sigmahg, thetahg) = 1 / (1 + exp((-(vg - thetahg)) / sigmahg))
- tauhg(vg, shg, tauh0g, tauh1g, thhg) = tauh0g + tauh1g / (1 + exp((-(vg - thhg)) / shg))
- hv(v) = 1 / (1 + exp((-v) / 0.001))
- il(v, gl, vl) = gl * (v - vl)
- ina(v, h, gna, sm, thetam, vna) = gna * minf(v, sm, thetam)^3 * h * (v - vna)
- ik(v, n, gk, vk) = gk * n^4 * (v - vk)
- iahp(v, ca, gahp, k1, vk) = gahp * (v - vk) * ca / (ca + k1)
- ica(v, gca, ssca, thetas, vca) = gca * sinfca(v, thetas, ssca)^2 * (v - vca)
- it(v, r, gt, kt, rsig, rth, thetat, vca) = gt * tinf(v, kt, thetat)^3 * rnew(r, rsig, rth)^2 * (v - vca)
- itg(vg, rg, gtg, ksg, thetasg, vcag) = gtg * sinfg(vg, thetasg, ksg)^3 * rg * (vg - vcag)
- inag(vg, hg, gnag, sigmamg, thetamg, vnag) = gnag * minfg(vg, thetamg, sigmamg)^3 * hg * (vg - vnag)
- ikg(vg, ng, gkg, vkg) = gkg * ng^4 * (vg - vkg)
- iahpg(vg, cag, gahpg, k1g, vkg) = gahpg * (vg - vkg) * cag / (cag + k1g)
- icag(vg, gcag, ks1g, thetas1g, vcag) = gcag * sinf1g(vg, ks1g, thetas1g)^2 * (vg - vcag)
- ilg(vg, glg, vlg) = glg * (vg - vlg)

Parameters
w1 = 0.3; w2 = 0; kn = 60; gsyn = 1.4; iapp = 8; fr = 0.01; t0 = 1000; cn = 0.04; vl = -60; vna = 55; vk = -80; thetam = 30
sm = 15; gl = 2.25; gna = 50; gk = 40; tn = 1; th = 0.05; gahp = 9; gca = 0.5; vca = 140; k1 = 15; eps = 5e-05; kca = 22.5
thetas = 39; ss = 2; xp = 1; i = 0; ssca = 8; thetah = -39; sh = 3.1; thetan = -32; sn = -8; taun0 = 1; taun1 = 100; thn = 80
sigman = 26; tauh0 = 1; tauh1 = 500; thh = 57; sigmah = 3; phi = 5; thetat = -63; kt = -7.8; gt = 0.5; phir = 2; thetar = -67; kr = 2
taur0 = 7.1; taur1 = 17.5; thr = -68; sigmar = 2.2; alpha = 5; beta = 1; ab = -30; vsyn = -100; rth = 0.25; rsig = -0.07; i1 = 0; rho1 = 0.5
a1 = 0.9; gnag = 120; gkg = 30; gahpg = 30; gtg = 0.5; gcag = 0.1; glg = 0.1; vnag = 55; vkg = -80; vcag = 120; vlg = -55; thetasg = -57
ksg = 2; thetas1g = -35; ks1g = 2; thetarg = -70; krg = -2; taurg = 30; thetamg = -37; sigmamg = 10; thetang = -50; sigmang = 14; taun0g = 0.05; taun1g = 0.27
thng = -40; sng = -12; thetahg = -58; sigmahg = -12; tauh0g = 0.05; tauh1g = 0.27; thhg = -40; shg = -12; k1g = 30; kcag = 3; epsg = 0.0055; phig = 1
deltang = 0.3; deltahg = 0.1; gsyngg = 0; vsyngg = -80; gsyng = 0.4; vsyng = 0; alphag = 2; betag = 0.14; abg = -20; ka = 0.33; v1 = -71.2; v2 = -66.2
v3 = -55.8; v4 = -64.6; v5 = -61.2; v6 = -69; v7 = -71.4; v8 = -69.3; v9 = -68.6; v10 = -72; h1 = 0.18; h2 = 0.35; h3 = 0.26; h4 = 0.28
h5 = 0.19; h6 = 0.31; h7 = 0.15; h8 = 0.23; h9 = 0.22; h10 = 0.34; n1 = 0.33; n2 = 0.02; n3 = 0.1; n4 = 0.05; n5 = 0.26; n6 = 0.05
n7 = 0.44; n8 = 0.11; n9 = 0.11; n10 = 0.03; r1 = 0.51; r2 = 0.57; r3 = 0.3; r4 = 0.63; r5 = 0.48; r6 = 0.54; r7 = 0.42; r8 = 0.62
r9 = 0.5; r10 = 0.61; ca1 = 0.53; ca2 = 0.52; ca3 = 0.51; ca4 = 0.51; ca5 = 0.51; ca6 = 0.51; ca7 = 0.5; ca8 = 0.5; ca9 = 0.45; ca10 = 0.45
s1 = 0.015; s2 = 0; s3 = 0; s4 = 0; s5 = 0.003; s6 = 0; s7 = 0.22; s8 = 0; s9 = 0; s10 = 0; vg1 = -66.42; vg2 = -59.05
vg3 = 32.92; vg4 = -59.91; vg5 = -62.2; vg6 = -59.7; vg7 = -77.47; vg8 = -61.83; vg9 = -42.9; vg10 = -74.73; ng1 = 0.24; ng2 = 0.34; ng3 = 0.46; ng4 = 0.33
ng5 = 0.28; ng6 = 0.33; ng7 = 0.62; ng8 = 0.29; ng9 = 0.38; ng10 = 0.34; hg1 = 0.55; hg2 = 0.52; hg3 = 0.51; hg4 = 0.55; hg5 = 0.58; hg6 = 0.52
hg7 = 0.29; hg8 = 0.59; hg9 = 0.54; hg10 = 0.42; rg1 = 0.22; rg2 = 0.1; rg3 = 0.16; rg4 = 0.12; rg5 = 0.19; rg6 = 0.12; rg7 = 0.15; rg8 = 0.18
rg9 = 0.16; rg10 = 0.13; cag1 = 0.43; cag2 = 0.28; cag3 = 0.35; cag4 = 0.31; cag5 = 0.39; cag6 = 0.31; cag7 = 0.4; cag8 = 0.39; cag9 = 0.34; cag10 = 0.33
sg1 = 0.48; sg2 = 0.02; sg3 = 0.33; sg4 = 0.04; sg5 = 0.37; sg6 = 0.04; sg7 = 0.67; sg8 = 0.13; sg9 = 0.29; sg10 = 0.54; x1 = 0; x2 = 0
x3 = 0; istn = 10; igpe = 0; y1 = 0; y2 = 0; y3 = 0